# Lipopolysaccharide Biosynthesis III (SMP0474698)

Organism: Escherichia coli (strain ATCC 8739 / DSM 1576 / Crooks)
Category: Metabolite Pathway / Metabolic

## Description
E. coli lipid A is synthesized on the cytoplasmic surface of the inner membrane. The pathway can start from the fructose 6-phosphate that is either produced in the glycolysis and pyruvate dehydrogenase or be obtained from the interaction with D-fructose interacting with a mannose PTS permease. Fructose 6-phosphate interacts with L-glutamine through a D-fructose-6-phosphate aminotransferase resulting into a L-glutamic acid and a glucosamine 6-phosphate. The latter compound is isomerized through a phosphoglucosamine mutase resulting a glucosamine 1-phosphate. This compound is acetylated, interacting with acetyl-CoA through a bifunctional protein glmU resulting in a Coenzyme A, hydrogen ion and N-acetyl-glucosamine 1-phosphate. This compound interact with UTP and hydrogen ion through the bifunctional protein glmU resulting in a pyrophosphate and a UDP-N-acetylglucosamine. This compound interacts with (3R)-3-hydroxymyristoyl-[acp] through an UDP-N-acetylglucosamine acyltransferase resulting in a holo-[acp] and a UDP-3-O[(3R)-3-hydroxymyristoyl]-N-acetyl-alpha-D-glucosamine. This compound interacts with water through UDP-3-O-acyl-N-acetylglucosamine deacetylase resulting in an acetic acid and UDP-3-O-(3-hydroxymyristoyl)-α-D-glucosamine. The latter compound interacts with (3R)-3-hydroxymyristoyl-[acp] through UDP-3-O-(R-3-hydroxymyristoyl)-glucosamine N-acyltransferase releasing a hydrogen ion, a holo-acp and UDP-2-N,3-O-bis[(3R)-3-hydroxytetradecanoyl]-α-D-glucosamine. The latter compound is hydrolase by interacting with water and a UDP-2,3-diacylglucosamine hydrolase resulting in UMP, hydrogen ion and 2,3-bis[(3R)-3-hydroxymyristoyl]-α-D-glucosaminyl 1-phosphate. This last compound then interacts with a UDP-2-N,3-O-bis[(3R)-3-hydroxytetradecanoyl]-α-D-glucosamine through a lipid A disaccharide synthase resulting in a release of UDP, hydrogen ion and a lipid A disaccharide. The lipid A disaccharide is phosphorylated by an ATP mediated tetraacyldisaccharide 4'-kinase resulting in the release of hydrogen ion and lipid IVA. A D-ribulose 5-phosphate is isomerized with D-arabinose 5-phosphate isomerase 2 to result in a D-arabinose 5-phosphate. This compounds interacts with water and phosphoenolpyruvic acid through a 3-deoxy-D-manno-octulosonate 8-phosphate synthase resulting in the release of phosphate and 3-deoxy-D-manno-octulosonate 8-phosphate. This compound interacts with water through a 3-deoxy-D-manno-octulosonate 8-phosphate phosphatase thus releasing a phosphate and a 3-deoxy-D-manno-octulosonate. The latter compound interacts with CTP through a 3-deoxy-D-manno-octulosonate cytidylyltransferase resulting in a pyrophosphate and CMP-3-deoxy-α-D-manno-octulosonate. CMP-3-deoxy-α-D-manno-octulosonate and lipid IVA interact with each other through a KDO transferase resulting in CMP, hydrogen ion and alpha-Kdo-(2-->6)-lipid IVA. The latter compound reacts with CMP-3-deoxy-α-D-manno-octulosonate through a KDO transferase resulting in a CMP, hydrogen ion, and a a-Kdo-(2->4)-a-Kdo-(2->6)-lipid IVA. The latter compound can either react with a palmitoleoyl-acp through a palmitoleoyl acyltransferase resulting in the release of a holo-acyl carriere protein and a Kdo2-palmitoleoyl-lipid IVa which in turn reacts with a myristoyl-acp through a myristoyl-acp dependent acyltransferase resulting in a release of a holo-acp and a Kdo2-lipid A, cold adapted, or it can interact with a dodecanoyl-[acp] lauroyl acyltransferase resulting in a holo-[acp] and a (KDO)2-(lauroyl)-lipid IVA. The latter compound reacts with a myristoyl-[acp] through a myristoyl-acyl carrier protein (ACP)-dependent acyltransferase resulting in a holo-[acp], (KDO)2-lipid A. The latter compound reacts with ADP-L-glycero-beta-D-manno-heptose through ADP-heptose:LPS heptosyltransferase I resulting hydrogen ion, ADP, heptosyl-KDO2-lipid A. The latter compound interacts with ADP-L-glycero-beta-D-manno-heptose through ADP-heptose:LPS heptosyltransferase II resulting in ADP, hydrogen ion and (heptosyl)2-Kdo2-lipid A. The latter compound UDP-glucose interacts with (heptosyl)2-Kdo2-lipid A resulting in UDP, hydrogen ion and glucosyl-(heptosyl)2-Kdo2-lipid A. Glucosyl-(heptosyl)2-Kdo2-lipid A (Escherichia coli) is phosphorylated through an ATP-mediated lipopolysaccharide core heptose (I) kinase resulting in ADP, hydrogen ion and glucosyl-(heptosyl)2-Kdo2-lipid A-phosphate. The latter compound interacts with ADP-L-glycero-beta-D-manno-heptose through a lipopolysaccharide core heptosyl transferase III resulting in ADP, hydrogen ion, and glucosyl-(heptosyl)3-Kdo2-lipid A-phosphate. The latter compound is phosphorylated through an ATP-driven lipopolysaccharide core heptose (II) kinase resulting in ADP, hydrogen ion and glucosyl-(heptosyl)3-Kdo2-lipid A-bisphosphate. The latter compound interacts with UDP-alpha-D-galactose through a UDP-D-galactose:(glucosyl)lipopolysaccharide-1,6-D-galactosyltransferase resulting in a UDP, a hydrogen ion and a galactosyl-glucosyl-(heptosyl)3-Kdo2-lipid A-bisphosphate. The latter compound interacts with UDP-glucose through a (glucosyl)LPS α-1,3-glucosyltransferase resulting in a hydrogen ion, a UDP and galactosyl-(glucosyl)2-(heptosyl)3-Kdo2-lipid A-bisphosphate. This compound then interacts with UDP-glucose through a UDP-glucose:(glucosyl)LPS α-1,2-glucosyltransferase resulting in UDP, a hydrogen ion and galactosyl-(glucosyl)3-(heptosyl)3-Kdo2-lipid A-bisphosphate. This compound then interacts with ADP-L-glycero-beta-D-manno-heptose through a lipopolysaccharide core biosynthesis; heptosyl transferase IV; probably hexose transferase resulting in a Lipid A-core. A lipid A-core is then exported into the periplasmic space by a lipopolysaccharide ABC transporter. The lipid A-core is then flipped to the outer surface of the inner membrane by the ATP-binding cassette (ABC) transporter, MsbA. An additional integral membrane protein, YhjD, has recently been implicated in LPS export across the IM. The smallest LPS derivative that supports viability in E. coli is lipid IVA. However, it requires mutations in either MsbA or YhjD, to suppress the normally lethal consequence of an incomplete lipid A . Recent studies with deletion mutants implicate the periplasmic protein LptA, the cytosolic protein LptB, and the IM proteins LptC, LptF, and LptG in the subsequent transport of nascent LPS to the outer membrane (OM), where the LptD/LptE complex flips LPS to the outer surface.

## Proteins
Pyruvate dehydrogenase

## Genes in the diagram
waaA, glmU, msbB, ptsH

## Compounds and other labels in the diagram
(3R)-3-hydroxymyristoyl-[acp] ; (heptosyl)2-Kdo2-lipid A; (KDO)2-(lauroyl)-lipid IVA; (KDO)2-lipid A; 2,3-bis[(3R)-3-hydroxymyristoyl]-α-D-glucosaminyl 1-phosphate; 3-deoxy-D-manno-octulosonate; 3-deoxy-D-manno-octulosonate 8-phosphate 	; a-Kdo-(2->4)-a-Kdo-(2->6)-lipid IVA; Acetic acid; Acetyl-CoA; Adenosine diphosphate; Adenosine triphosphate; ADP-L-glycero-β-D-manno-heptose; a holo-[acyl-carrier protein]; a palmitoleoyl-[acp] ; CMP-3-deoxy-α-D-manno-octulosonate 	; Coenzyme A; Cytidine monophosphate; Cytidine triphosphate; D-Arabinose 5-phosphate; D-Fructose; D-Ribulose 5-phosphate; dodecanoyl-[acp] ; Fructose 6-phosphate; galactosyl-(glucosyl)2-(heptosyl)3-Kdo2-lipid A-bisphosphate 	; galactosyl-(glucosyl)3-(heptosyl)3-Kdo2-lipid A-bisphosphate 	; galactosyl-glucosyl-(heptosyl)3-Kdo2-lipid A-bisphosphate 	; Glucosamine-1P; Glucosamine 6-phosphate; glucosyl-(heptosyl)2-Kdo2-lipid A; glucosyl-(heptosyl)2-Kdo2-lipid A-phosphate; glucosyl-(heptosyl)3-Kdo2-lipid A-bisphosphate 	; glucosyl-(heptosyl)3-Kdo2-lipid A-phosphate; heptosyl-Kdo2-lipid A; Hydrogen Ion; KDO2-(palmitoleoyl)-lipid IVA; KDO2-lipid A, cold adapted; L-Glutamic acid; L-Glutamine;  lipid A-core; lipid A disaccharide 	; lipid IVA;  myristoyl-[acp]; N-Acetyl-glucosamine 1-phosphate; Phosphate; Phosphoenolpyruvic acid; Pyrophosphate; UDP-2-N,3-O-bis[(3R)-3-hydroxytetradecanoyl]-α-D-glucosamine; UDP-3-O-(3-hydroxymyristoyl)-α-D-glucosamine; UDP-3-O-[(3R)-3-hydroxymyristoyl]-N-acetyl-α-D-glucosamine; UDP-α-D-galactose; Uridine 5'-monophosphate; Uridine diphosphate-N-acetylglucosamine; Uridine diphosphate glucose; Uridine triphosphate; Water; α-Kdo-(2→6)-lipid IVA 	

## References
PMID 28